# 2,4-Dichlorophenol
KEGG compound C02625

Properties:
Formula: C6H4Cl2O
Exact mass: 161.9639
Mol weight: 163.00

Reactions:
2,4-Dichlorophenol + Oxygen + NADPH + H+ <=> 3,5-Dichlorocatechol + NADP+ + H2O (R03997, EC 1.14.13.20)
2,4-Dichlorophenoxyacetate + 2-Oxoglutarate + Oxygen <=> 2,4-Dichlorophenol + Glyoxylate + Succinate + CO2 (R05419, EC 1.14.11.-)
(S)-(2,4-Dichlorophenoxy)propanoate + 2-Oxoglutarate + Oxygen <=> 2,4-Dichlorophenol + Pyruvate + Succinate + CO2 (R10487, EC 1.14.11.43)
(R)-(2,4-Dichlorophenoxy)propanoate + 2-Oxoglutarate + Oxygen <=> 2,4-Dichlorophenol + Pyruvate + Succinate + CO2 (R10542, EC 1.14.11.44)

Pathways:
Chlorocyclohexane and chlorobenzene degradation (map00361)
Microbial metabolism in diverse environments (map01120)
Degradation of aromatic compounds (map01220)

Classification:
Endocrine disrupting compounds > Pesticides and herbicides > Others

Cross-references:
CAS: 120-83-2
PubChem: 5607
PDB-CCD: 5JC[PDBj]
NIKKAJI: J2.005B
